Complex: ATG1 protein kinase complex
Organism: Drosophila melanogaster
Complex Portal accession: CPX-2745
Also called: ATG1-ATG13 kinase complex; Atg1 complex; Autophagy-related 1 complex; UKL1 complex

Central regulator of autophagy initiation. Essential for recruitment of Atg proteins to the pre-autophagosomal structure, the putative site for autophagosome formation, under starvation condition, resulting in the sequestration of cytoplasmic proteins and organelles for bulk degradation.

Gene Ontology: protein serine/threonine kinase activity (GO:0004674); autophagosome assembly (GO:0000045); ATP binding (GO:0005524); response to starvation (GO:0042594); Atg1/ULK1 kinase complex (GO:1990316)

Components:
- Atg17 (UniProt Q7KTS2)
- Atg1 (UniProt Q8MQJ7)
- Atg13 (Autophagy-related protein 13 homolog, UniProt Q9VHR6)
- Atg101 (UniProt Q9VWQ1)

EC: 2.7.11.1
Rhea reactions: RHEA:17989, RHEA:46608
Evidence: biological system reconstruction evidence based on inference from background scientific knowledge used in manual assertion (ECO:0005547)
References: PMID 22562043